# ITGB1
Organism: Homo sapiens
Identifier: P05556
Protein name: Integrin beta-1

Regulation collected from pathway and interaction resources:
- FN1 (Fibronectin) activates ITGB1 [CA1, CellTalkDB, Cui2007, ELM, EMBRACE, Fantom5, HINT, HPMR, HPRD, IntAct, Lit-BM-17, Ramilowski2015, Reactome, STRING, Wang, connectomeDB2020, iTALK; PMID 6284125, 7626807, 1532572, 1694173, 17015452, 17158881, 18480047, 19738201, 22451694, 24658351, 27033701, 6325925, 9117344, 25237190, 26456826, 33962943, 7681433, 10772816, 9842903, 11010812, 8120056, 21985969, 7688313]
- TLN1 (Talin-1) activates ITGB1 [Adhesome, BioGRID, CA1, Cui2007, ELM, HINT, HPRD, SIGNOR, SPIKE, Wang; PMID 10497223, 11279249, 12606711, 21947080, 3124107, 7716514, 15738269, 19843520, 19118207, 19118212]
- TGFB1 (Transforming growth factor beta-1 proprotein) acts on ITGB1 [CellTalkDB, ELM, RLIMS-P, Reactome; PMID 12415008, 22278742, 25383667, 25617764, 27033701, 28117447, 31792290, 31955848, 19115199]
- ITGB1BP1 (Integrin beta-1-binding protein 1) inhibits ITGB1 [Adhesome, BioGRID, HINT, HPRD, LMPID, Lit-BM-17, SIGNOR, SPIKE; PMID 11741908, 11919189, 9281591, 23317506, 28049720, 19118207, 16189514]
- PTK2 (Focal adhesion kinase 1) activates ITGB1 [Adhesome, Cui2007, HINT, HPRD, InnateDB, PhosphoPoint, SPIKE, Wang; PMID 19889638, 7657702, 8649427, 8878413, 11927607, 16189514]
- CAMK2A (Calcium/calmodulin-dependent protein kinase type II subunit alpha) acts on ITGB1 [PhosphoSite, iPTMnet; PMID 14502569, 14660602, 16405888, 19115199, 33119040]
- ILK (Scaffold protein ILK) acts on ITGB1 [Adhesome, BioGRID, HINT, HPRD, Lit-BM-17, PhosphoPoint, SPIKE, Wang; PMID 11402068, 8538749, 9736715, 18339839, 16189514]
- PRKCA (Protein kinase C alpha type) activates ITGB1 [Adhesome, BioGRID, HPRD, KEGG, PhosphoPoint, PhosphoSite, Wang, iPTMnet; PMID 10592173, 11700305, 12138200, 12435334, 20926684]
- SPP1 (Osteopontin) activates ITGB1 [CellTalkDB, ELM, Fantom5, HPRD, LMPID, Ramilowski2015, Reactome, Wang, connectomeDB2020, iTALK; PMID 10593924, 27033701, 7537271, 7592829, 8910476]
- VCAM1 (Vascular cell adhesion protein 1) activates ITGB1 [CellTalkDB, Fantom5, HPMR, HPRD, IntAct, Kirouac2010, Lit-BM-17, Ramilowski2015, Reactome, STRING, Wang, connectomeDB2020, iTALK; PMID 11751331, 12097820, 19057841, 19738201, 22623428]
- ANGPT1 (Angiopoietin-1) acts on ITGB1 [Baccin2019, CellTalkDB, EMBRACE, Fantom5, STRING, Wang, connectomeDB2020, iTALK; PMID 11346644, 15781448, 15690488, 19379779]
- COL1A1 (Collagen alpha-1(I) chain) activates ITGB1 [CA1, CellTalkDB, Cui2007, EMBRACE, Fantom5, HPMR, Ramilowski2015, STRING, Wang, connectomeDB2020, iTALK; PMID 7716514, 7688313, 10464311, 105]
- LAMA1 (Laminin subunit alpha-1) acts on ITGB1 [CellTalkDB, EMBRACE, Fantom5, HPMR, HPRD, Ramilowski2015, Reactome, STRING, Wang, connectomeDB2020, iTALK; PMID 10842354, 11278916, 9688542, 97]
- LAMA5 (Laminin subunit alpha-5) activates ITGB1 [CellTalkDB, EMBRACE, Fantom5, HINT, HPMR, Reactome, STRING, Wang, iTALK; PMID 32196115, 34188035, 10842354, 15677332]
- PPP2CA (Serine/threonine-protein phosphatase 2A catalytic subunit alpha isoform) acts on ITGB1 [Adhesome, DEPOD, InnateDB, Wang; PMID 15521075, 18487611, 10896784, 14660602]
- ADAM15 (Disintegrin and metalloproteinase domain-containing protein 15) activates ITGB1 [CellTalkDB, EMBRACE, Fantom5, HPMR, Ramilowski2015, STRING, Wang, connectomeDB2020, iTALK; PMID 9914169, 10944520, 109]
- ADAM17 (Disintegrin and metalloproteinase domain-containing protein 17) activates ITGB1 [CellTalkDB, EMBRACE, Fantom5, HINT, HPMR, IntAct, Ramilowski2015, Wang, connectomeDB2020, iTALK; PMID 14970227, 22413019, 30455686]
- COL2A1 (Collagen alpha-1(II) chain) activates ITGB1 [CellTalkDB, EMBRACE, Fantom5, HPMR, Ramilowski2015, STRING, Wang, connectomeDB2020, iTALK; PMID 7688313, 9685391, 969]
- FBN1 (Fibrillin-1) acts on ITGB1 [CellTalkDB, Cellinker, ELM, EMBRACE, Fantom5, Ramilowski2015, STRING, connectomeDB2020, iTALK; PMID 20686071, 18653538, 8617364]
- IGF1R (Insulin-like growth factor 1 receptor) acts on ITGB1 [HINT, HPRD, PhosphoPoint; PMID 11884618, 15289498, 14522909]
- LAMB1 (Laminin subunit beta-1) activates ITGB1 [CellTalkDB, EMBRACE, Fantom5, HINT, HPMR, Ramilowski2015, Reactome, STRING, Wang, connectomeDB2020, iTALK; PMID 10842354, 34188035, 15677332]
- PTK2B (Protein-tyrosine kinase 2-beta) activates ITGB1 [Adhesome, Cui2007, Wang; PMID 15695828, 9022036, 9366396]
- PTP4A3 (Protein tyrosine phosphatase type IVA 3) inhibits (majority of sources) or activates ITGB1 [DEPOD, NCI-PID, SIGNOR, Wang; PMID 16472776, 19930715, 23092334]
- SRC (Proto-oncogene tyrosine-protein kinase Src) activates ITGB1 [Adhesome, BEL-Large-Corpus, Wang; PMID 10592173, 11723131, 11259684]
- ADAM12 (Disintegrin and metalloproteinase domain-containing protein 12) activates ITGB1 [Adhesome, CellTalkDB, EMBRACE, Fantom5, HPMR, Ramilowski2015, STRING, Wang, connectomeDB2020, iTALK; PMID 15242759, 10944520]
- AKT1 (RAC-alpha serine/threonine-protein kinase) activates ITGB1 [Adhesome, InnateDB, Wang; PMID 10896934, 16256741]
- COL1A2 (Collagen alpha-2(I) chain) activates ITGB1 [CellTalkDB, EMBRACE, Fantom5, STRING, Wang, connectomeDB2020, iTALK; PMID 9685391, 30632962]
- DOK1 (Docking protein 1) inhibits ITGB1 [HPRD, SIGNOR; PMID 12606711, 19118207]
- DUSP18 (Dual specificity protein phosphatase 18) activates ITGB1 [Fantom5, HPMR, Wang, iTALK; PMID 10842354, 15677332]
- FGA (Fibrinogen alpha chain) activates ITGB1 [CA1, CellTalkDB, Cui2007, Fantom5, Ramilowski2015, STRING, Wang, connectomeDB2020, iTALK; PMID 7716514, 15031111]
- FOXM1 (Forkhead box protein M1) acts on ITGB1 [SPIKE; PMID 11391529, 15817462]
- HSPG2 (Basement membrane-specific heparan sulfate proteoglycan core protein) acts on ITGB1 [CellTalkDB, Cellinker, Fantom5, HPRD, Ramilowski2015, Reactome, SPIKE, connectomeDB2020, iTALK; PMID 9431988, 16713569]
- ICAM4 (Intercellular adhesion molecule 4) acts on ITGB1 [CellTalkDB, Cellinker, Fantom5, HPRD, Ramilowski2015, SPIKE, connectomeDB2020, iTALK; PMID 11435317, 16189514]
- KCNH2 (Voltage-gated inwardly rectifying potassium channel KCNH2) activates ITGB1 [Adhesome, SIGNOR, Wang; PMID 15494025, 35442831]
- LAMC1 (Laminin subunit gamma-1) activates ITGB1 [CellTalkDB, Fantom5, HINT, Reactome, STRING, Wang, iTALK; PMID 32196115, 34188035]
- LGALS3BP (Galectin-3-binding protein) acts on ITGB1 [CellTalkDB, Cellinker, Fantom5, HPRD, Ramilowski2015, SPIKE, connectomeDB2020, iTALK; PMID 9501082, 16189514]
- MDK (Midkine) acts on ITGB1 [CellTalkDB, EMBRACE, Fantom5, STRING, connectomeDB2020, iTALK; PMID 32196115, 15466886]
- PPP2CB (Serine/threonine-protein phosphatase 2A catalytic subunit beta isoform) acts on ITGB1 [DEPOD; PMID 10896784, 14660602]
- RELN (Reelin) inhibits ITGB1 [CA1, CellTalkDB, Cui2007, EMBRACE, Fantom5, HPMR, Ramilowski2015, connectomeDB2020, iTALK; PMID 10725376, 10939329]
- TGM2 (Protein-glutamine gamma-glutamyltransferase 2) acts on ITGB1 [Baccin2019, CellTalkDB, Cellinker, EMBRACE, Fantom5, HPRD, Ramilowski2015, STRING, connectomeDB2020, iTALK; PMID 25215932, 10684262]
- TIMP2 (Metalloproteinase inhibitor 2) acts on ITGB1 [CellTalkDB, Cellinker, Fantom5, HPRD, Ramilowski2015, connectomeDB2020, iTALK; PMID 16326706, 12887919]
- TSPAN1 (Tetraspanin-1) acts on ITGB1 [Adhesome, Cellinker, Wang; PMID 10427099, 30514341]
- VTN (Vitronectin) activates ITGB1 [CA1, CellTalkDB, Cui2007, EMBRACE, Fantom5, Reactome, STRING, Wang, iTALK; PMID 7716514, 32196115]
- ABL2 (Tyrosine-protein kinase ABL2) acts on ITGB1 [PhosphoSite, iPTMnet; PMID 23092334]
- ADAM2 (Disintegrin and metalloproteinase domain-containing protein 2) activates ITGB1 [CellTalkDB, Fantom5, HPMR, Ramilowski2015, STRING, Wang, connectomeDB2020, iTALK; PMID 9889149]
- ADAM9 (Disintegrin and metalloproteinase domain-containing protein 9) activates ITGB1 [CellTalkDB, Fantom5, HPMR, Ramilowski2015, Wang, connectomeDB2020, iTALK; PMID 10825303]
- AGRN (Agrin) acts on ITGB1 [CellTalkDB, Reactome; PMID 9367446]
- ANGPTL2 (Angiopoietin-related protein 2) acts on ITGB1 [connectomeDB2020; PMID 29074299]
- CAPN1 (Calpain-1 catalytic subunit) inhibits (majority of sources) or activates ITGB1 [Adhesome, Wang; PMID 7592818]
- CCN3 (CCN family member 3) acts on ITGB1 [Guide2Pharma; PMID 12695522]
- CCN4 (CCN family member 4) acts on ITGB1 [connectomeDB2020; PMID 29330021]
- CD14 (Monocyte differentiation antigen CD14) acts on ITGB1 [CellTalkDB, Cellinker, EMBRACE, Fantom5, Ramilowski2015, connectomeDB2020, iTALK, talklr; PMID 17274987]
- CHAD (Chondroadherin) activates ITGB1 [CellTalkDB, EMBRACE, Fantom5, HPMR, Ramilowski2015, Wang, connectomeDB2020, iTALK; PMID 9281592]
- CLEC11A (C-type lectin domain family 11 member A) acts on ITGB1 [connectomeDB2020; PMID 30632962]
- COL11A1 (Collagen alpha-1(XI) chain) activates ITGB1 [CellTalkDB, EMBRACE, Fantom5, STRING, Wang, iTALK; PMID 32196115]
- COL16A1 (Collagen alpha-1(XVI) chain) acts on ITGB1 [CellTalkDB, Reactome; PMID 32196115]
- COL18A1 (Collagen alpha-1(XVIII) chain) activates ITGB1 [CellTalkDB, Fantom5, HPMR, Ramilowski2015, Reactome, STRING, Wang, connectomeDB2020, iTALK; PMID 12682293]
- COL3A1 (Collagen alpha-1(III) chain) activates ITGB1 [CellTalkDB, EMBRACE, Fantom5, STRING, Wang, iTALK; PMID 14970208]
- COL4A1 (Collagen alpha-1(IV) chain) activates ITGB1 [CellTalkDB, EMBRACE, Fantom5, HPMR, Ramilowski2015, Reactome, STRING, Wang, connectomeDB2020, iTALK; PMID 8223488]
- COL4A3 (Collagen alpha-3(IV) chain) acts on ITGB1 [CellTalkDB, EMBRACE, Fantom5, Reactome, STRING, iTALK; PMID 32196115]
- COL4A4 (Collagen alpha-4(IV) chain) activates ITGB1 [CellTalkDB, EMBRACE, Fantom5, STRING, Wang, iTALK; PMID 32196115]
- COL4A5 (Collagen alpha-5(IV) chain) acts on ITGB1 [CellTalkDB, Fantom5, STRING, iTALK; PMID 32196115]
- COL4A6 (Collagen alpha-6(IV) chain) activates ITGB1 [CellTalkDB, Fantom5, STRING, Wang, iTALK; PMID 32196115]
- COL5A1 (Collagen alpha-1(V) chain) activates ITGB1 [CellTalkDB, EMBRACE, Fantom5, STRING, Wang, iTALK; PMID 32196115]
- COL5A2 (Collagen alpha-2(V) chain) activates ITGB1 [CellTalkDB, EMBRACE, Fantom5, STRING, Wang, iTALK; PMID 32196115]
- COL6A1 (Collagen alpha-1(VI) chain) activates ITGB1 [CellTalkDB, EMBRACE, Fantom5, STRING, Wang, iTALK; PMID 32196115]
- COL6A2 (Collagen alpha-2(VI) chain) activates ITGB1 [CellTalkDB, Fantom5, STRING, Wang, iTALK; PMID 32196115]
- COL6A3 (Collagen alpha-3(VI) chain) activates ITGB1 [CellTalkDB, Fantom5, STRING, Wang, iTALK; PMID 32196115]
- COL7A1 (Collagen alpha-1(VII) chain) acts on ITGB1 [CellTalkDB, EMBRACE, Fantom5, STRING, iTALK; PMID 32196115]
- COL9A1 (Collagen alpha-1(IX) chain) acts on ITGB1 [CellTalkDB, Reactome; PMID 32196115]
- COL9A2 (Collagen alpha-2(IX) chain) acts on ITGB1 [CellTalkDB, Reactome; PMID 32196115]
- COL9A3 (Collagen alpha-3(IX) chain) acts on ITGB1 [CellTalkDB, Reactome; PMID 32196115]
- COMP (Cartilage oligomeric matrix protein) activates ITGB1 [CellTalkDB, Reactome, Wang; PMID 32196115]
- CSF2 (Granulocyte-macrophage colony-stimulating factor) acts on ITGB1 [CellTalkDB, Fantom5, STRING, iTALK; PMID 32196115]
- CSK (Tyrosine-protein kinase CSK) activates ITGB1 [Adhesome, Wang; PMID 10592173]
- CXCL12 (Stromal cell-derived factor 1) acts on ITGB1 [CellTalkDB, Cellinker, EMBRACE, Fantom5, Ramilowski2015, connectomeDB2020, iTALK, talklr; PMID 18448868]
- DSPP (Dentin sialophosphoprotein) acts on ITGB1 [CellTalkDB, Reactome; PMID 32196115]
- F13A1 (Coagulation factor XIII A chain) acts on ITGB1 [CellTalkDB, Cellinker, EMBRACE, Fantom5, Ramilowski2015, STRING, connectomeDB2020, iTALK; PMID 10816592]
- FBLN1 (Fibulin-1) acts on ITGB1 [CellTalkDB, Cellinker, EMBRACE, Fantom5, HPRD, Ramilowski2015, connectomeDB2020, iTALK; PMID 2527614]
- FERMT3 (Fermitin family homolog 3) activates ITGB1 [SIGNOR; PMID 18278053]
- FGB (Fibrinogen beta chain) acts on ITGB1 [CellTalkDB, Fantom5, Ramilowski2015, connectomeDB2020, iTALK, talklr; PMID 15031111]
- FGG (Fibrinogen gamma chain) acts on ITGB1 [CellTalkDB, Fantom5, Ramilowski2015, connectomeDB2020, iTALK, talklr; PMID 15031111]
- FLT4 (Vascular endothelial growth factor receptor 3) acts on ITGB1 [HPRD, PhosphoPoint; PMID 11553610]
- FYN (Tyrosine-protein kinase Fyn) activates ITGB1 [Adhesome, Cui2007, Wang; PMID 11684709]
- GP6 (Platelet glycoprotein VI) acts on ITGB1 [Cellinker; PMID 19286885]
- HGF (Hepatocyte growth factor) acts on ITGB1 [CellTalkDB, Reactome; PMID 32196115]
- JAM3 (Junctional adhesion molecule C) acts on ITGB1 [CellTalkDB, Reactome; PMID 32196115]
- LAMA2 (Laminin subunit alpha-2) activates ITGB1 [CellTalkDB, EMBRACE, Fantom5, HPMR, Ramilowski2015, Reactome, STRING, Wang, connectomeDB2020, iTALK; PMID 11278916]
- LAMA3 (Laminin subunit alpha-3) activates ITGB1 [CellTalkDB, Reactome, Wang; PMID 32196115]
- LAMA4 (Laminin subunit alpha-4) activates ITGB1 [CellTalkDB, EMBRACE, Fantom5, Reactome, STRING, Wang, iTALK; PMID 32196115]
- LAMB2 (Laminin subunit beta-2) activates ITGB1 [CellTalkDB, Reactome, Wang; PMID 32196115]
- LAMB3 (Laminin subunit beta-3) activates ITGB1 [CellTalkDB, EMBRACE, Fantom5, Reactome, STRING, Wang, iTALK; PMID 32196115]
- LAMC2 (Laminin subunit gamma-2) activates ITGB1 [CellTalkDB, Fantom5, HPMR, Ramilowski2015, Reactome, STRING, Wang, connectomeDB2020, iTALK; PMID 10842354]
- LAMC3 (Laminin subunit gamma-3) activates ITGB1 [CellTalkDB, EMBRACE, Fantom5, STRING, Wang, iTALK; PMID 32196115]
- LGALS1 (Galectin-1) acts on ITGB1 [CellTalkDB, Cellinker, HPRD, InnateDB, LRdb, connectomeDB2020; PMID 14550305]
- LUM (Lumican) acts on ITGB1 [CellTalkDB, Reactome; PMID 32196115]
- MAP4K4 (Mitogen-activated protein kinase kinase kinase kinase 4) acts on ITGB1 [HPRD, Lit-BM-17, PhosphoPoint; PMID 11967148]
- MATN1 (Matrilin-1) acts on ITGB1 [Cellinker, EMBRACE, Fantom5, Ramilowski2015, connectomeDB2020, iTALK, talklr; PMID 10196235]
- MET (Hepatocyte growth factor receptor) acts on ITGB1 [Cellinker; PMID 28536399]
- MIA (Melanoma-derived growth regulatory protein) acts on ITGB1 [Cellinker; PMID 19200257]
- NID1 (Nidogen-1) acts on ITGB1 [CellTalkDB, EMBRACE, Fantom5, STRING, iTALK; PMID 32196115]
- NPNT (Nephronectin) activates ITGB1 [CellTalkDB, EMBRACE, Fantom5, HPMR, Ramilowski2015, STRING, Wang, connectomeDB2020, iTALK; PMID 11470831]
- PCDH10 (Protocadherin-10) activates ITGB1 [SIGNOR; PMID 16697637]
- PCDH9 (Protocadherin-9) activates ITGB1 [SIGNOR; PMID 16697637]
- PCDHA1 (Protocadherin alpha-1) activates ITGB1 [SIGNOR; PMID 16697637]
- PCDHA10 (Protocadherin alpha-10) activates ITGB1 [SIGNOR; PMID 16697637]
- PCDHA11 (Protocadherin alpha-11) activates ITGB1 [SIGNOR; PMID 16697637]
- PCDHA12 (Protocadherin alpha-12) activates ITGB1 [SIGNOR; PMID 16697637]
- PCDHA13 (Protocadherin alpha-13) activates ITGB1 [SIGNOR; PMID 16697637]
- PCDHA2 (Protocadherin alpha-2) activates ITGB1 [SIGNOR; PMID 16697637]
- PCDHA3 (Protocadherin alpha-3) activates ITGB1 [SIGNOR; PMID 16697637]
- PCDHA4 (Protocadherin alpha-4) activates ITGB1 [SIGNOR; PMID 16697637]
- PCDHA5 (Protocadherin alpha-5) activates ITGB1 [SIGNOR; PMID 16697637]
- PCDHA6 (Protocadherin alpha-6) activates ITGB1 [SIGNOR; PMID 16697637]
- PCDHA7 (Protocadherin alpha-7) activates ITGB1 [SIGNOR; PMID 16697637]
- PCDHA8 (Protocadherin alpha-8) activates ITGB1 [SIGNOR; PMID 16697637]
- PCDHA9 (Protocadherin alpha-9) activates ITGB1 [SIGNOR; PMID 16697637]
- PCDHAC1 (Protocadherin alpha-C1) activates ITGB1 [SIGNOR; PMID 16697637]
- PCDHAC2 (Protocadherin alpha-C2) activates ITGB1 [SIGNOR; PMID 16697637]
- PDPK1 (3-phosphoinositide-dependent protein kinase 1) activates ITGB1 [Adhesome, Wang; PMID 10896934]
- PLA2G2A (Phospholipase A2, membrane associated) acts on ITGB1 [connectomeDB2020; PMID 25398877]
- PLAU (Urokinase-type plasminogen activator) acts on ITGB1 [CellTalkDB, EMBRACE, Fantom5, STRING, iTALK; PMID 32196115]
- PLG (Plasminogen) activates ITGB1 [CellTalkDB, EMBRACE, Fantom5, HPMR, Ramilowski2015, Wang, connectomeDB2020, iTALK; PMID 15247268]
- PRKACA (cAMP-dependent protein kinase catalytic subunit alpha) activates ITGB1 [Adhesome, KEGG, Wang; PMID 12050191]
- PRKCE (Protein kinase C epsilon type) activates ITGB1 [HPRD, PhosphoPoint, PhosphoSite, Wang, iPTMnet; PMID 15949469]
- PTPRG (Receptor-type tyrosine-protein phosphatase gamma) inhibits ITGB1 [SIGNOR; PMID 25624455]
- SEMA7A (Semaphorin-7A) activates ITGB1 [CellTalkDB, EMBRACE, Fantom5, KEGG, Ramilowski2015, Reactome, STRING, connectomeDB2020, iTALK; PMID 7377534]
- SPON2 (Spondin-2) acts on ITGB1 [connectomeDB2020; PMID 29440144]
- TGFB3 (Transforming growth factor beta-3 proprotein) acts on ITGB1 [CellTalkDB, Reactome; PMID 32196115]
- THBS1 (Thrombospondin-1) activates ITGB1 [CellTalkDB, Fantom5, Ramilowski2015, Reactome, STRING, Wang, connectomeDB2020, iTALK; PMID 15292271]
- THBS2 (Thrombospondin-2) activates ITGB1 [CellTalkDB, EMBRACE, Fantom5, Ramilowski2015, STRING, Wang, connectomeDB2020, iTALK; PMID 15292271]
- TNC (Tenascin) activates ITGB1 [CellTalkDB, EMBRACE, Fantom5, Ramilowski2015, Reactome, STRING, Wang, connectomeDB2020, iTALK; PMID 14715956]
- VCAN (Versican core protein) acts on ITGB1 [CellTalkDB, Cellinker, Fantom5, HPRD, Ramilowski2015, connectomeDB2020, iTALK; PMID 11805102]
- VEGFA (Vascular endothelial growth factor A, long form) acts on ITGB1 [CellTalkDB, Fantom5, STRING, iTALK; PMID 32196115]
- VEGFC (Vascular endothelial growth factor C) acts on ITGB1 [CellTalkDB, EMBRACE, Fantom5, STRING, iTALK; PMID 15590642]
- VEGFD (Vascular endothelial growth factor D) acts on ITGB1 [CellTalkDB, Fantom5, STRING, iTALK; PMID 15590642]
- VWF (von Willebrand factor) activates ITGB1 [Cellinker, Wang; PMID 10816592]
- Signalling regulators without a cited paper, each acts on ITGB1: CAMK2B [PhosphoSite]
- Signalling regulators without a cited paper, each activates ITGB1: CAPN2, CAPNS1, COL11A2, COL4A2, COL5A3, COL6A6, EZR, IBSP, LAMB4, LRP8, MRTFA, PRKCD, PRKCQ, PRKD1, RAC1, RAP1A, RAP1B, RASSF5, RHOA, SCAI, SRF, THBS3, THBS4, TNN, TNR, TNXB, VLDLR [Wang]; TFF1, TFF2 [Cui2007, Wang]
- Signalling regulators without a cited paper, each inhibits ITGB1: CAST, MAX, MYC, PRKACB, PRKACG, PRKAR1A, PRKAR1B, PRKAR2A, PRKAR2B, PTEN, ZBTB17 [Wang]
- MYC (Myc proto-oncogene protein) represses transcription of ITGB1 [DoRothEA-A, ExTRI, GEREDB, HTRI, HTRIdb, NTNU.Curated, RegNetwork, TRED, DoRothEA confidence A; PMID 11381265, 12695333, 16878156]
- AR (Androgen receptor) regulates transcription of ITGB1 [HTRIdb; PMID 20610535]
- CTNNB1 (Catenin beta-1) represses transcription of ITGB1 [TFactS; PMID 15979100]
- FOXF2 (Forkhead box protein F2) represses transcription of ITGB1 [TRRUST, DoRothEA confidence D; PMID 19562724]
- HOXD1 (Homeobox protein Hox-D1) induces transcription of ITGB1 [ExTRI, SIGNOR, TRRUST, DoRothEA confidence D; PMID 21501586]
- HOXD3 (Homeobox protein Hox-D3) induces transcription of ITGB1 [RegNetwork, TRED, TRRUST, DoRothEA confidence A; PMID 14610084]
- PAX6 (Paired box protein Pax-6) induces transcription of ITGB1 [RegNetwork, TFe, TRED, TRRUST, DoRothEA confidence A; PMID 10954416]
- SNAI2 (Zinc finger protein SNAI2) represses transcription of ITGB1 [GOA; PMID 16707493]
- SRF (Serum response factor) induces transcription of ITGB1 [ARACNe-GTEx, ExTRI, NTNU.Curated, ReMap, DoRothEA confidence C; PMID 23148235]
- TWIST1 (Twist-related protein 1) induces transcription of ITGB1 [SIGNOR, TRRUST, DoRothEA confidence D; PMID 17487558]
- TWIST2 (Twist-related protein 2) induces transcription of ITGB1 [SIGNOR, TRRUST, DoRothEA confidence D; PMID 17487558]
- YY1 (Transcriptional repressor protein YY1) induces transcription of ITGB1 [NTNU.Curated; PMID 16878156]
- Transcription factors without a cited paper, each regulates transcription of ITGB1: ESR1, SPI1 [PAZAR, RegNetwork, TRED, DoRothEA confidence A]; FOXM1 [ReMap, TFe, DoRothEA confidence A]; HIF1A [ARACNe-GTEx, TFe, DoRothEA confidence A]; SP1 [ReMap, RegNetwork, TRED, DoRothEA confidence B]
- hsa-miR-124-3p targets the mRNA of ITGB1 [miRTarBase; PMID 21112327, 21196113, 22085528]
- hsa-miR-29b targets the mRNA of ITGB1 [miRTarBase, ncRDeathDB; PMID 23354167, 22716646]
- hsa-miR-29c targets the mRNA of ITGB1 [miRTarBase; PMID 24870620, 26766915]
- hsa-miR-130b-3p targets the mRNA of ITGB1 [miRTarBase; PMID 24498407]
- hsa-miR-134-5p targets the mRNA of ITGB1 [miRTarBase; PMID 24498348]
- hsa-miR-183 targets the mRNA of ITGB1 [miRTarBase; PMID 19940135]
- hsa-miR-192-5p targets the mRNA of ITGB1 [miRTarBase; PMID 26506238]
- hsa-miR-223-3p targets the mRNA of ITGB1 [miRTarBase; PMID 38040672]
- hsa-miR-29a-3p targets the mRNA of ITGB1 [miRTarBase; PMID 26903137]
- hsa-miR-29b-1-5p targets the mRNA of ITGB1 [ncRDeathDB; PMID 22716646]
- hsa-miR-29b-2* targets the mRNA of ITGB1 [ncRDeathDB; PMID 22716646]
- hsa-miR-9-3p targets the mRNA of ITGB1 [miRTarBase; PMID 23530058]
- Dephosphorylation at Tyr783 by PTPRG [SIGNOR; PMID 25624455]; PTP4A3 [SIGNOR; PMID 23092334]
- Phosphorylation at Tyr783 by PTPRG [SIGNOR; PMID 25624455]; ABL2 [PhosphoSite]
- Phosphorylation at Ser785 by PRKCA [PhosphoSite]
- Dephosphorylation at Thr788 by PPP2CA [DEPOD; PMID 10896784, 14660602]; PPP2CB [DEPOD; PMID 10896784, 14660602]
- Phosphorylation at Thr788 by CAMK2A [PhosphoSite]; CAMK2B [PhosphoSite]; PRKCE [PhosphoSite]
- Dephosphorylation at Thr789 by PPP2CA [DEPOD; PMID 10896784, 14660602]; PPP2CB [DEPOD; PMID 10896784, 14660602]
- Phosphorylation at Thr789 by CAMK2A [PhosphoSite]; CAMK2B [PhosphoSite]; PRKCE [PhosphoSite]
- Binding partners, no direction known: ACTN1 [Adhesome, Wang; PMID 15721583, 2116421]; ACTN3 [CA1, Cui2007, Wang; PMID 2116421]; ACTN4 [HPRD, SPIKE, Wang; PMID 2116421, 16713569]; ANKS1B [DOMINO, SPIKE; PMID 12606711]; ARHGAP5 [Adhesome, HPRD; PMID 8537347]; CANX [BioGRID, HINT, HPRD, SPIKE; PMID 8163531, 29568061, 35271311, 9295027, 16189514]; CAV1 [Adhesome, KEGG, Wang; PMID 10592173]; CD46 [HPRD, SPIKE; PMID 10741407, 16189514]; CD47 [Adhesome, HINT, MPPI, Wang; PMID 10397731, 10891456, 11264185, 2277087, 9529384]; CD82 [HPRD, SPIKE; PMID 8757325, 16189514]; CD9 [HINT, HPRD, MPPI; PMID 23289620, 30455686, 9812906, 9813091]; DAB1 [ELM, Wang; PMID 12606711]; EMILIN1 [DOMINO, SPIKE; PMID 12456677]; EPS8 [DOMINO, HPRD, LMPID, SPIKE; PMID 12606711]; FBXO2 [HINT, HPRD; PMID 16275327, 33961781, 12140560]; FERMT1 [Adhesome, Wang; PMID 14634021]; FHL2 [Adhesome, HPRD, InnateDB, Lit-BM-17, SPIKE, Wang; PMID 10906324, 15117962, 16713569]; FLNA [Adhesome, HINT, HPRD, IntAct, Lit-BM-17, SPIKE, Wang; PMID 11781567, 11807098, 15225631, 17690686, 18177638, 9722563]; FLNB [HPRD, Lit-BM-17, Wang; PMID 11807098]; ITGA1 [Adhesome, Cui2007, DIP, HPRD, Wang; PMID 12883474, 8428973, 8846021]; ITGA10 [Adhesome, HPRD, Wang; PMID 9685391]; ITGA11 [Adhesome, HPRD, Wang; PMID 10486209]; ITGA2 [Adhesome, DIP, HINT, HPRD, IntAct, Lit-BM-17, SPIKE, Wang; PMID 11668187, 21947080, 8846021, 10397731, 14681217, 3546305, 1690718, 1693624, 17145710]; ITGA3 [Adhesome, BioGRID, HINT, HPRD, InnateDB, SPIKE, Wang; PMID 15181153, 15254262, 16878156, 25808491, 3546305, 14681455]; ITGA4 [Adhesome, HINT, HPRD, IntAct, Lit-BM-17, SPIKE, Wang; PMID 10464311, 10694445, 1542691, 20159608, 7517944, 7523506, 8428973, 9685391, 14681217, 3546305, 11010812, 17145710]; ITGA5 [Adhesome, BioGRID, HINT, HPRD, IntAct, Lit-BM-17, SPIKE, Wang; PMID 12724312, 12883474, 16099422, 20643357, 21947080, 7504269, 38060559, 12114318, 22178926, 22451694, 25237190, 25475857, 33961781, 33962943, 3546305, 30021884, 14681455]; ITGA6 [Adhesome, HINT, HPRD, SPIKE, Wang; PMID 11741585, 2649503, 8143784, 33961781, 34188035, 9425259]; ITGA7 [Adhesome, Wang; PMID 11278916]; ITGA8 [Adhesome, BioGRID, HPRD, Wang; PMID 11668187, 7559467, 7768999]; ITGA9 [Adhesome, BioGRID, HINT, HPRD, Wang; PMID 10593924, 11462216, 11668187, 8245132, 18230652, 33961781, 8798654]
- Binding partners, no direction known: ITGAV [Adhesome, HINT, HPRD, SPIKE, Wang; PMID 1690718, 2138612, 16424009, 22178926, 14681455]; ITGB1 [HINT, HPRD, NetPath; PMID 14681217, 23317506, 11668187, 9281592, 16859511]; ITGB3BP [Adhesome, Wang; PMID 7593198]; LGALS3 [HINT, InnateDB; PMID 15181153, 16393961]; LGALS8 [HINT, HPRD, InnateDB, SPIKE; PMID 10852818, 33961781, 16368432, 18024965, 18849583, 19268462, 16189514]; LYN [Adhesome, HINT; PMID 14593208, 20159608]; MAPK1 [Adhesome, Wang; PMID 11857080]; NF2 [Adhesome, HPRD; PMID 12118253, 9858254]; NME1 [HPRD, Lit-BM-17, SPIKE; PMID 11919189, 16189514]; PKD1 [Adhesome, Wang; PMID 10532593]; PLAUR [Adhesome, HPRD, Wang; PMID 10388537, 12754207]; PLEC [Adhesome, Wang; PMID 10525545]; PXN [Adhesome, BioGRID, Cui2007, HPRD, Wang; PMID 10804218, 7657702]; RABGAP1 [DOMINO, SPIKE; PMID 12606711]; RACK1 [Adhesome, CA1, HPRD, InnateDB, SPIKE, Wang; PMID 12435334, 9442085, 16189514]; SLC3A2 [Adhesome, HPRD, InnateDB, SPIKE; PMID 10671548, 11507094, 12181350, 16189514]; SPTAN1 [Cui2007, Wang]; SYK [Adhesome, Wang; PMID 10051438]; TGOLN2 [BioGRID, HPRD, SPIKE; PMID 11208159, 16189514]; THY1 [Adhesome, Wang; PMID 11470407]; TNS1 [Adhesome, Wang; PMID 14592531]; TNS2 [DOMINO, SPIKE; PMID 12606711]; TSPAN4 [HPRD, SPIKE; PMID 10734060, 9360996, 16189514]; VCL [Adhesome, Wang; PMID 2116421]; YWHAB [HPRD, Lit-BM-17, SPIKE; PMID 11313964, 16189514]; ZMYND8 [Cui2007, Wang]

Intercellular roles and location: adhesion, cell adhesion, cell surface, extracellular, intracellular, matrix adhesion, plasma membrane, plasma membrane transmembrane, receptor, transmembrane, transmembrane predicted
SIGNOR pathways: Integrin Signaling
NetPath pathways: Epidermal growth factor receptor (EGFR); Gastrin; Prolactin; Transforming growth factor beta (TGF-beta) receptor